Chorismate biosynthesis in Cyanothece sp. (strain PCC 7425 / ATCC 29141)

Class: Metabolic intermediate biosynthesis

Sub-pathway: chorismate from D-erythrose 4-phosphate and phosphoenolpyruvate
Step 2 of 7: 3-dehydroquinate synthase, gene aroB (Cyan7425_3553), UniProt B8HRK7, EC 4.2.3.4
  7-phospho-2-dehydro-3-deoxy-D-arabino-heptonate = 3-dehydroquinate + phosphate [RHEA:21968]
  Cofactors: Co(2+), Zn(2+), NAD(+)
  Location: Cytoplasm
  Evidence for the pathway: by sequence model
Step 7 of 7: Chorismate synthase, gene aroC (Cyan7425_1361), UniProt B8HNK4, EC 4.2.3.5
  5-O-(1-carboxyvinyl)-3-phosphoshikimate = chorismate + phosphate [RHEA:21020]
  Cofactors: FMNH2
  Function: Catalyzes the anti-1,4-elimination of the C-3 phosphate and the C-6 proR hydrogen from 5-enolpyruvylshikimate-3-phosphate (EPSP) to yield chorismate, which is the branch point compound that serves as the starting substrate for the three terminal pathways of aromatic amino acid biosynthesis. This reaction introduces a second double bond into the aromatic ring system.
  Evidence for the pathway: by sequence model
